Regulon: NrtR regulon
Organism: Arthrobacter aurescens TC1
Source: RegPrecise 3
Regulator type: Transcription factor
Regulation mode: repressor
Size: 8 genes in 3 operons
Method: comparative genomics reconstruction; positions are relative to the first gene's start codon
Biological process: NAD biosynthesis
Effector: Adenosine diphosphate ribose
Regulator family: NrtR
Regulator locus tag: AAur_2535, AAur_3478
Regulog: NrtR - Micrococcineae

Regulated operons:
- nrtR-nadA-nadB-nadC-sufS. Site: TTCTAGTCAACATGACTTTAA at -59 (score 5.7). Genes: nrtR (AAur_2535): Nudix-related transcriptional regulator NrtR; nadA (AAur_2534): Quinolinate synthetase (EC 4.1.99.-); nadB (AAur_2533): L-aspartate oxidase (EC 1.4.3.16); nadC (AAur_2532): Quinolinate phosphoribosyltransferase [decarboxylating] (EC 2.4.2.19); sufS (AAur_2531): Cysteine desulfurase (EC 2.8.1.7).
- nrtR2. Sites: TTATCGTCAACTTGACGATAA at -56 (score 6.2); TTATTGTCAAGATGACGATAA at -11 (score 5.9). Genes: nrtR2 (AAur_3478): Nudix-related transcriptional regulator NrtR.
- PF01145-nadF. Sites: TTATCGTCATCTTGACAATAA at -87 (score 5.9); TTATCGTCAAGTTGACGATAA at -42 (score 6.2). Genes: PF01145 (AAur_3479): band 7 protein; nadF (AAur_3480): ATP-NAD kinase, PpnK-type.
